Pathway: glycolysis
Organism: Pinus pinaster (Maritime pine)

Class: Carbohydrate degradation

Sub-pathway: D-glyceraldehyde 3-phosphate from glycerone phosphate
Step 1 of 1: Triosephosphate isomerase, cytosolic, UniProt P81666, EC 5.3.1.1
  D-glyceraldehyde 3-phosphate = dihydroxyacetone phosphate [RHEA:18585]
  Location: Cytoplasm
  Evidence for the pathway: by sequence model
